SMC1A (structural maintenance of chromosomes 1A)
Signalling relations curated in SPIKE. Organism: Homo sapiens.

- Member of: Spliceosomal E Complex (complex); Spliceosomal active C complex with lariat containi (complex); SMC1A/B (family); Cohesin (myotic) (complex); Cohesin (complex); Cohesin Complex (complex)
- Upstream: PPM1D inhibits (-) SMC1A by dephosphorylation [Yamaguchi 2007, PMID 17939684]
- Upstream: ATR regulates (effect not stated) SMC1A by phosphorylation. Stokes et al (Comb Lab) [Stokes 2007, PMID 18077418]
- Upstream: ATM activates (+) SMC1A by phosphorylation [Kim st 2002, PMID 11877376]
- Upstream: ATR activates (+) SMC1A by phosphorylation [Stokes 2007, PMID 18077418] [Zhong 2005, PMID 16087684]
- Upstream: PRKDC regulates (effect not stated) SMC1A by phosphorylation [Shrivastav 2008, PMID 18157161]
- Interacts with: CDK4 (IP) [PMID 17353931]; DBP [PMID 15140983]; STYXL1 (IP) [PMID 17353931]; MDC1 (Y2H) [PMID 17145710]; STAG2 (Y2H) [PMID 17145710]; WAPL (Y2H) [PMID 17145710]; BECN1 (IP) [PMID 20562859]; MCM7 (Y2H) [PMID 16438930, 17145710]; RAD21 (Y2H) [PMID 17145710]; BRCA1 (IP) [PMID 11877377, 16713569]; ATG2A (IP) [PMID 20562859]; CTCF (IP) [PMID 18219272]; POLA1 (Y2H) [PMID 16438930, 17145710]; RFC1 (Y2H) [PMID 16438930, 17145710]; MCM6 (Y2H) [PMID 17145710]; CASP4 (IP) [PMID 17353931]; DUSP26 (IP) [PMID 17353931]; STAG1 (Y2H) [PMID 17145710]; SMC3 (Y2H) [PMID 17145710]